Pathway figure: Role of the classical and terminal complement pathways in cold agglutinin disease and target levels of complement inhibitors
Paper: Cold agglutinin disease: current challenges and future prospects. Sigbjørn Berentsen, et al. J Blood Med. 2019;10:93-103. PMC6497508, F2
Possible Homo sapiens genes, matched automatically to the figure's text: C2, C3, C5

Caption: Role of the classical and terminal complement pathways in cold agglutinin disease and target levels of complement inhibitors. Black arrows, major pathway; gray/dotted arrows, minor pathway. Abbreviations: CA, cold agglutinin; C, complement protein; C1-INH, plasma-derived C1-esterase inhibitor; MAC, membrane attack complex.
